Overview of the metabolism of sugars, amino acids, and related compounds
Aquatic and terrestrial morphotypes of the aquatic invasive plant, Ludwigia grandiflora, show distinct morphological and metabolomic responses. Kevin Billet, et al. Ecol Evol. 2018 Mar;8(5):2568-2579. PMC5838032, F5

Overview of the metabolism of sugars, amino acids, and related compounds. (Elaborated from kegg pathways; http://www.kegg.jp.) The metabolites analyzed by mass spectrometry (GC‐MS) and metabolomic pathways identified by MetaboAnalyst's server were indicated in a character box. Metabolites and others pathways noted in italic were not screened or not identified by MetaboAnalyst's server. The adaptation of Ludwigia grandiflora to terrestrial condition mobilized four metabolomic pathways (numbers 1–4) in roots or shoots. The aminoacyl t‐RNA biosynthesis pathway (no. 5) was specifically involved in shoots in aquatic condition. The valine, leucine, isoleucine metabolism, and degradation (no. 6) were only not involved in terrestrial morphotype in the terrestrial condition (Tm‐a, Terrestrial morphotype in aquatic condition; Am‐a and Am‐t, Aquatic morphotype in aquatic and terrestrial conditions, respectively). Ala, Alanine; Arg, Arginine; Asn, Asparagine; Asp, Aspartate; Cys, Cysteine; Ci, Citrate; FA, Fumarate; Fru, Fructose; F6P, Fructose 6‐phosphate; Gln, Glutamine; Glu, Glutamate; Gly, Glycine; Ile, Isoleucine; GABA, Gamma aminobutyric acid; Gal, Galactose; Glc, Glucose; G6P, Glucose 6‐phosphate; Leu, Leucine; Lys, Lysine; MA, Malate; OAA, Oxaloacetate; PEP, Phosphoenolpyruvic acid; Pro, Proline; Pyr, Pyruvate; Ser, Serine; Suc, Sucrose; TCA cycle, Tricarboxylic acid cycle; Trp, Tryptophan; and Val, Valine

Candidate Homo sapiens genes, from OCR of the figure and alias matching: GAL, AMT, MT-TA
